MNXR192468: menaquinone C(8)-methyltransferase

Reaction: S-adenosyl-L-homocysteine + 5'-deoxyadenosine + FMN + L-methionine + an 8-methylmenaquinone = FMNH2 + 2 S-adenosyl-L-methionine + a menaquinone
Not balanced or not checked.
Compounds:
- S-adenosyl-L-homocysteine (MNXM1102167; chebi:57856), C14H20N6O5S, charge 0, SMILES NC1=NC=NC2=C1N=CN2[C@@H]1O[C@H](CSCC[C@H]([NH3+])C(=O)[O-])[C@@H](O)[C@H]1O
- 5'-deoxyadenosine (MNXM1103313; chebi:17319), C10H13N5O3, charge 0, SMILES C[C@H]1O[C@@H](N2C=NC3=C2N=CN=C3N)[C@H](O)[C@@H]1O
- FMN (MNXM1364147; chebi:17621), C17H21N4O9P, charge 0, SMILES CC1=C(C)C=C2C(=C1)N=C1C(=O)NC(=O)N=C1N2C[C@H](O)[C@H](O)[C@H](O)COP(=O)(O)O
- L-methionine (MNXM738804; chebi:57844), C5H11NO2S, charge 0, SMILES CSCC[C@H]([NH3+])C(=O)[O-]
- an 8-methylmenaquinone (MNXM743773; metacycM:8-Methylmenaquinones), C17H17O2*, charge 0, SMILES [*]C/C(C)=C/CC1=C(C)C(=O)C2=C(C)C=CC=C2C1=O
- FMNH2 (MNXM1107623; chebi:57618), C17H21N4O9P, charge -2, SMILES CC1=C(C)C=C2C(=C1)NC1=C(NC(=O)NC1=O)N2C[C@H](O)[C@H](O)[C@H](O)COP(=O)([O-])[O-]
- S-adenosyl-L-methionine (MNXM1363767; chebi:59789), C15H23N6O5S, charge 1, SMILES C[S+](CC[C@H]([NH3+])C(=O)[O-])C[C@H]1O[C@@H](N2C=NC3=C2N=CN=C3N)[C@H](O)[C@@H]1O
- a menaquinone (MNXM732747; metacycM:Menaquinones), C16H15O2*, charge 0, SMILES [*]C/C(C)=C/CC1=C(C)C(=O)C2=CC=CC=C2C1=O
EC numbers: 2.1.1.350 (menaquinone C(8)-methyltransferase)

The same reaction in each source database:
- MetaCyc RXN-18515: 2 S-adenosyl-L-methionine + a menaquinone + a reduced flavodoxin => an 8-methylmenaquinone + S-adenosyl-L-homocysteine + L-methionine + 5'-deoxyadenosine + an oxidized flavodoxin + 2 H+
